MNXR111846: R08291

Reaction: 4-Ketoifosfamide (MNXM10208) = 4-Hydroxyifosfamide (MNXM5541)
Not balanced or not checked.

The same reaction in each source database:
- KEGG R08291: 4-Hydroxyifosfamide <=> 4-Ketoifosfamide
- ModelSEED rxn11819 (R08291): 4-Hydroxyifosfamide = 2 H+ + 4-Ketoifosfamide
